CRT 0066101
Mus musculus, Comparative Toxicogenomics Database, MeSH C551536

CRT 0066101 results in increased phosphorylation of protein:
- Aagab, Aatf, Abcc1, Acbd5, Acin1, Adcy3, Adnp, Akap8, Akt1s1, Ank, Anp32b, Ap3b1, Apbb1ip, Arap1, Arfgef3, Atp2b1, Atp2b4, Atrx, Banf1, Bckdha, Bcl7b, Bcor, Bltp3b, Bms1, Bnip3l, Bod1l, Braf, Brwd3, Cbx5, Ccny, Cd44, Cdc37, Cdk12, Cers2, Cers5, Cers6, Chd1, Chd2, Clasp1, Clip2, Clk1, Clk4, Cobll1, Coil, Crebbp, Csf1r, Cstf3, Ctbp2, Cxxc1, Dennd2a, Dhx16, Dido1, Dkc1, Dlg1, Dmxl1, Dnajc1, Dnajc2, Dock10, Dpf2, Ebna1bp2, Eef2, Ehmt1, Eif2b4, Eif2b5, Eif3c, Eif4ebp1, Eif5b, Eloa, Emb, Eml4, Epc1, Ercc5, Esf1, Exoc1, Exoc2, Exosc9, Vcf1, Fcgr1, Fkbp15, Foxk1, G3bp2, Gabpb2, Git1, Gtpbp1, Hcls1, Hirip3, Hmga1, Hnrnpd, Hnrnpk, Hsd17b4, Huwe1, Ifrd2, Igf2r, Ikbkb, Inpp5f, Iws1, Jdp2, Kat8, Kdm1a, Larp4b, Lcp2, Lima1, Lrba, Lrrc47, Lsg1, Ltn1, Macf1, Maco1, Max, Meaf6, Med1, Med12, Miga2, Mon2, Morc2a, Mphosph10, Mtmr2, Myo18a, Myo5a, Naca, Ncbp3, Nectin1, Nfatc1, Nfatc2ip, Nherf1, Ninj1, Nipbl, Nktr, Noc2l, Nop2, Nop58, Nsd1, Nsd3, Nucb2, Nucks1, Nup93, Osbp, Pabir1, Pacsin2, Panx1, Papola, Paxbp1, Pbrm1, Pdlim5, Pds5b, Pdzd4, Pdzd8, Pgam1, Phf14, Phf20 (PMID 35318161)
- Pi4k2a, Plekhg5, Plekhm1, Pnisr, Pnn, Ppp6r1, Prkaca, Prkacb, Prkar2b, Prpf40a, Prrc2a, Psd4, Psip1, Ptges3, Ptpn12, Ptprj, Pum3, Pus1, Qrfpr, Rab44, Rabl6, Rad23b, Rai14, Ralgapa1, Ranbp1, Raph1, Rbbp6, Rbm14, Rbm17, Rbm39, Rbm6, Rcor1, Ric8a, Rnf121, Rnf214, Rplp1, Rreb1, Rufy3, Safb, Samhd1, Sap30, Sart1, Serinc3, Setd1a, Sf3a1, Sf3a3, Sf3b1, Sf3b2, Sh3bp5, Sh3kbp1, Sh3rf1, Sipa1l3, Slain2, Slc16a1, Slc23a2, Slc25a3, Slc38a10, Slc41a2, Slc4a8, Slk, Smarca2, Smc1a, Snrnp200, Snx16, Specc1, Spen, Spg11, Srfbp1, Srgap3, Srp72, Srpk1, Srsf2, Srsf4, Srsf5, Ssrp1, Stk4, Strn4, Supt6, Suz12, Tanc1, Tasor2, Tbc1d31, Tgfbi, Tgoln1, Tmem94, Tmf1, Tnrc18, Tns3, Tomm70a, Trappc12, Trip10, Trip12, Tsc22d4, Tssc4, Tti1, Ubap2l, Ube2z, Unc93b1, Usp50, Vps4a, Vps4b, Vsir, Wdr70, Wwox, Xkr5, Xrcc1, Ybx1, Ythdc1, Zbtb20, Zbtb7a, Zeb1, Zfp592, Zfp768 (PMID 35318161)

CRT 0066101 results in decreased phosphorylation of protein:
- Actb, Add1, Akap1, Akt1, Ap3d1, Apobr, Arfgap2, Arhgap25, Arhgap35, Arpc1b, Baz1b, Bclaf1, Brd9, Brpf1, Bud13, Calhm4, Canx, Cbx1, Ccdc6, Ccdc9, Cdk13, Cdyl, Chd7, Clcc1, Clec4a2, Clk3, Cln3, Ctr9, Dbndd2, Dcaf8, Ddx27, Ddx46, Dek, Dock5, Eif4b, Epb41l1, Fam53c, Fip1l1, Fnbp1, Gigyf2, Gorasp2, Gpr183, Gpsm3, Gtf2f1, H3c14, Hcfc1, Hdac5, Hdgf, Hexim1, Hnrnpa1, Hspa4, Htatsf1, Ifnar2, Ilf3, Inpp5d, Ints10, Ints3, Iqsec1, Kat5, Kdm6a, Kidins220, Kif13b, Lbr, Fbxl9, Lsp1, Map2k5, Map7d1, Marcksl1, Matr3, Mepce, Mff, Mia2, Mia3, Mink1, Mllt6, Mmp19, Mst1r, Mtss1, Myo9b, Ncapd2, Ncoa5, Ndufv3, Ngdn, Nop56, Notch2, Npm1, Nsun2, Nup153, Nxf1, Pcbp1, Pdcd11, Phrf1, Plekhm2, Plekho2, Ppm1g, Ppp1r11, Ppp1r12a, Prex1, Ptpn6, Rab11fip5, Rab32, Rab7, Rad23a, Raly, Rb1, Rbm12, Reps2, Rnmt, Rnps1, Rock2, Rplp2, Scaf1, Scaf4, Scfd1, Serinc5, Setd2, Sh3bp1, Sin3a, Sipa1, Slc11a2, Slc17a5, Slc37a2, Slc4a2, Slc9b2, Smcr8, Smim13, Snip1, Son, Spag7, Spi1, Sqstm1, Srpra, Srsf10, Ssr3, Stk10, Stx12, Stx7, Suds3, Sun1, Sun2, Supt7l, Tcirg1, Telo2, Tex264, Thrap3, Tiam1, Tmcc2, Tmem115, Tmem184b, Toe1 (PMID 35318161)
- Tor1aip1, Tram1, Trim16, Ttyh2, Tyrobp, Uba2, Ubr4, Unc119, Usp6nl, Vamp4, Vamp8, Vcl, Wdr44, Wdr75, Wdr81, Wmp, Ywhae, Zbtb21, Zfp326, Zfp609, Zfyve19 (PMID 35318161)
- Rela (PMID 35849090)

CRT 0066101 affects the phosphorylation of protein:
- Ahnak, Arhgap45, Arhgef2, Atxn2l, Bptf, Ccar2, Cds2, Cebpz, Chd4, Clip1, Cwc22, Ddx42, Dennd4c, Ehbp1l1, Eif3b, Eif3c, Eif3g, Exoc1, Fam174c, Fyb1, Gtpbp4, Hmgn1, Hnrnpul2, Ipo5, Kri1, Larp1, Leo1, Lmna, Map4k4, Mdn1, Mfap1b, Niban1, Nol8, Nolc1, Osbpl8, Phf2, Plec, Ppig, Prpf4b, Ptprc, Ranbp2, Retreg2, Rnf13, Sash3, Sec62, Slc4a7, Smarca4, Snap23, Snx1, Spn, Spp1, Srrm1, Srrm2, Srsf6, Sub1, Tcof1, Thoc5, Slc38a12, Tmpo, Top2b, Tra2a, Tra2b, Zmym3, Zmynd8 (PMID 35318161)

Interactions in context:
- CRT 0066101 inhibits the reaction [Lipopolysaccharides results in increased expression of ADGRE1 mRNA] (PMID 37182445)
- CRT 0066101 inhibits the reaction [Lipopolysaccharides results in increased expression of IL1B mRNA] (PMID 37182445)
- CRT 0066101 inhibits the reaction [Lipopolysaccharides results in increased expression of IL1B protein] (PMID 37182445)
- CRT 0066101 inhibits the reaction [Lipopolysaccharides results in increased expression of IL6 mRNA] (PMID 37182445)
- CRT 0066101 inhibits the reaction [Lipopolysaccharides results in increased expression of IL6 protein] (PMID 37182445)
- CRT 0066101 inhibits the reaction [Lipopolysaccharides results in increased expression of LY6G mRNA] (PMID 37182445)
- CRT 0066101 inhibits the reaction [Lipopolysaccharides results in increased phosphorylation of MAPK1 protein] (PMID 37182445)
- CRT 0066101 inhibits the reaction [Lipopolysaccharides results in increased phosphorylation of MAPK3 protein] (PMID 37182445)
- CRT 0066101 inhibits the reaction [Lipopolysaccharides results in increased phosphorylation of MAPK8 protein] (PMID 37182445)
- [CRT 0066101 co-treated with Lipopolysaccharides] results in decreased expression of MYD88 protein (PMID 37182445)
- CRT 0066101 inhibits the reaction [Lipopolysaccharides results in increased phosphorylation of NLRP3 protein] (PMID 37182445)
- CRT 0066101 inhibits the reaction [Lipopolysaccharides results in increased expression of PTPRC mRNA] (PMID 37182445)
- CRT 0066101 inhibits the reaction [Lipopolysaccharides results in increased phosphorylation of RELA protein] (PMID 37182445)
- CRT 0066101 inhibits the reaction [Lipopolysaccharides results in increased expression of TLR4 protein] (PMID 37182445)
- CRT 0066101 inhibits the reaction [Lipopolysaccharides results in increased expression of TNF mRNA] (PMID 37182445)
- CRT 0066101 inhibits the reaction [Lipopolysaccharides results in increased expression of TNF protein] (PMID 37182445)

Effects on cell and tissue processes:
- CRT 0066101 results in increased apoptotic process, in Colon, Cell Line, Tumor (PMID 35849090)
- CRT 0066101 results in increased apoptotic process, in Skin, Cell Line, Tumor (PMID 35849090)
- CRT 0066101 results in increased cell population proliferation, in Colon, Cell Line, Tumor (PMID 35849090)
- CRT 0066101 results in decreased cellular metabolic process, in Colon, Cell Line, Tumor (PMID 35849090)
- CRT 0066101 results in decreased cellular metabolic process, in Skin, Cell Line, Tumor (PMID 35849090)
- CRT 0066101 inhibits the reaction [Lipopolysaccharides results in increased leukocyte migration], in Lung (PMID 37182445)
- CRT 0066101 inhibits the reaction [[Lipopolysaccharides results in increased leukocyte migration] which results in increased expression of PTPRC protein], in Lung (PMID 37182445)
- CRT 0066101 inhibits the reaction [Lipopolysaccharides results in increased leukocyte migration involved in inflammatory response], in Lung (PMID 37182445)
- CRT 0066101 inhibits the reaction [Lipopolysaccharides results in increased macrophage migration], in Lung (PMID 37182445)
- CRT 0066101 inhibits the reaction [[Lipopolysaccharides results in increased macrophage migration] which results in increased expression of ADGRE1 protein], in Lung (PMID 37182445)
- CRT 0066101 inhibits the reaction [Lipopolysaccharides results in increased neutrophil migration], in Lung (PMID 37182445)
- CRT 0066101 inhibits the reaction [[Lipopolysaccharides results in increased neutrophil migration] which results in increased expression of LY6G protein], in Lung (PMID 37182445)
- CRT 0066101 inhibits the reaction [Lipopolysaccharides results in increased NLRP3 inflammasome complex assembly], in Lung, Macrophages (PMID 37182445)
- CRT 0066101 results in decreased osteoclast differentiation, in Bone Marrow, Osteoclasts, Cells, Cultured (PMID 35318161)
- HDAC5 protein affects the reaction [CRT 0066101 results in decreased osteoclast differentiation], in Bone Marrow, Osteoclasts, Cells, Cultured (PMID 35318161)
- CRT 0066101 results in decreased T cell activation, in T-Lymphocytes, Lymph Nodes (PMID 35849090)
- [CRT 0066101 results in decreased T cell activation] which results in decreased expression of IL2 protein, in T-Lymphocytes, Lymph Nodes (PMID 35849090)
- CRT 0066101 affects the reaction [PRKD1 protein affects T cell activation involved in immune response], in Colon, Cell Line, Tumor (PMID 35849090)
- CRT 0066101 results in decreased T cell activation involved in immune response, in Colon, Cell Line, Tumor (PMID 35849090)
- CRT 0066101 affects the reaction [PRKD1 protein affects T cell migration], in Colon, Cell Line, Tumor (PMID 35849090)
